Meperidine
Oryctolagus cuniculus, Comparative Toxicogenomics Database, MeSH D008614

Effects on cell and tissue processes:
- [Tranylcypromine co-treated with Meperidine] results in increased regulation of blood pressure, in Cardiovascular System (PMID 1855717)
